zinc chromate (part 2 of 6)
Homo sapiens, Comparative Toxicogenomics Database, MeSH C023616

- [zinc chromate results in increased abundance of chromium hexavalent ion] which results in decreased expression of CLDN11 mRNA (PMID 38479592)
- [zinc chromate results in increased abundance of chromium hexavalent ion] which results in increased expression of CLDN15 mRNA (PMID 38479592)
- [zinc chromate results in increased abundance of chromium hexavalent ion] which results in increased expression of CLEC2B mRNA (PMID 38479592)
- [zinc chromate results in increased abundance of chromium hexavalent ion] which results in decreased expression of CLIC3 mRNA (PMID 38479592)
- [zinc chromate results in increased abundance of chromium hexavalent ion] which results in increased expression of CLK1 mRNA (PMID 38479592)
- [zinc chromate results in increased abundance of chromium hexavalent ion] which results in increased expression of CLK4 mRNA (PMID 38479592)
- [zinc chromate results in increased abundance of chromium hexavalent ion] which results in increased expression of CLP1 mRNA (PMID 38479592)
- [zinc chromate results in increased abundance of chromium hexavalent ion] which results in increased expression of CLPX mRNA (PMID 38479592)
- [zinc chromate results in increased abundance of chromium hexavalent ion] which results in decreased expression of CLSPN mRNA (PMID 38479592)
- [zinc chromate results in increased abundance of chromium hexavalent ion] which results in decreased expression of CMTM3 mRNA (PMID 38479592)
- [zinc chromate results in increased abundance of chromium hexavalent ion] which results in decreased expression of CNN1 mRNA (PMID 38479592)
- [zinc chromate results in increased abundance of chromium hexavalent ion] which results in decreased expression of CNN2 mRNA (PMID 38479592)
- [zinc chromate results in increased abundance of chromium hexavalent ion] which results in increased expression of CNOT8 mRNA (PMID 38479592)
- [zinc chromate results in increased abundance of chromium hexavalent ion] which results in decreased expression of COL4A2 mRNA (PMID 38479592)
- [zinc chromate results in increased abundance of chromium hexavalent ion] which results in decreased expression of COL5A1 mRNA (PMID 38479592)
- [zinc chromate results in increased abundance of chromium hexavalent ion] which results in decreased expression of COLGALT2 mRNA (PMID 38479592)
- [zinc chromate results in increased abundance of chromium hexavalent ion] which results in decreased expression of COMMD4 mRNA (PMID 38479592)
- [zinc chromate results in increased abundance of chromium hexavalent ion] which results in decreased expression of CORO1A mRNA (PMID 38479592)
- [zinc chromate results in increased abundance of chromium hexavalent ion] which results in increased expression of COX7B mRNA (PMID 38479592)
- [zinc chromate results in increased abundance of chromium hexavalent ion] which results in increased expression of CPEB2 mRNA (PMID 38479592)
- [zinc chromate results in increased abundance of chromium hexavalent ion] which results in increased expression of CREBBP mRNA (PMID 38479592)
- [zinc chromate results in increased abundance of chromium hexavalent ion] which results in decreased expression of CRISPLD2 mRNA (PMID 38479592)
- [zinc chromate results in increased abundance of chromium hexavalent ion] which results in increased expression of CRYBB2P1 mRNA (PMID 38479592)
- [zinc chromate results in increased abundance of chromium hexavalent ion] which results in increased expression of CSF2 mRNA (PMID 38479592)
- [zinc chromate results in increased abundance of chromium hexavalent ion] which results in decreased expression of CSPG4 mRNA (PMID 38479592)
- [zinc chromate results in increased abundance of chromium hexavalent ion] which results in decreased expression of CSRP1 mRNA (PMID 38479592)
- [zinc chromate results in increased abundance of chromium hexavalent ion] which results in increased expression of CST1 mRNA (PMID 38479592)
- [zinc chromate results in increased abundance of chromium hexavalent ion] which results in increased expression of CSTA mRNA (PMID 38479592)
- [zinc chromate results in increased abundance of chromium hexavalent ion] which results in decreased expression of CTNND2 mRNA (PMID 38479592)
- [zinc chromate results in increased abundance of chromium hexavalent ion] which results in increased expression of CTSO mRNA (PMID 38479592)
- [zinc chromate results in increased abundance of chromium hexavalent ion] which results in increased expression of CWC22 mRNA (PMID 38479592)
- [zinc chromate results in increased abundance of chromium hexavalent ion] which results in decreased expression of CWF19L1 mRNA (PMID 38479592)
- [zinc chromate results in increased abundance of chromium hexavalent ion] which results in increased expression of CXCL1 mRNA (PMID 38479592)
- [zinc chromate results in increased abundance of chromium hexavalent ion] which results in increased expression of CXCL10 mRNA (PMID 38479592)
- [zinc chromate results in increased abundance of chromium hexavalent ion] which results in decreased expression of CXCL12 mRNA (PMID 38479592)
- [zinc chromate results in increased abundance of chromium hexavalent ion] which results in increased expression of CXCL8 mRNA (PMID 38479592)
- [zinc chromate results in increased abundance of chromium hexavalent ion] which results in increased expression of CXORF38 mRNA (PMID 38479592)
- [zinc chromate results in increased abundance of chromium hexavalent ion] which results in increased expression of CYP1A1 mRNA (PMID 38479592)
- [zinc chromate results in increased abundance of chromium hexavalent ion] which results in decreased expression of CYP24A1 mRNA (PMID 38479592)
- [zinc chromate results in increased abundance of chromium hexavalent ion] which results in increased expression of CYP3A7 mRNA (PMID 38479592)
- [zinc chromate results in increased abundance of chromium hexavalent ion] which results in increased expression of CYSRT1 mRNA (PMID 38479592)
- [zinc chromate results in increased abundance of chromium hexavalent ion] which results in decreased expression of DAGLA mRNA (PMID 38479592)
- [zinc chromate results in increased abundance of chromium hexavalent ion] which results in decreased expression of DBF4B mRNA (PMID 38479592)
- [zinc chromate results in increased abundance of chromium hexavalent ion] which results in decreased expression of DBNL mRNA (PMID 38479592)
- [zinc chromate results in increased abundance of chromium hexavalent ion] which results in increased expression of DCAF5 mRNA (PMID 38479592)
- [zinc chromate results in increased abundance of chromium hexavalent ion] which results in decreased expression of DCHS1 mRNA (PMID 38479592)
- [zinc chromate results in increased abundance of chromium hexavalent ion] which results in decreased expression of DCTPP1 mRNA (PMID 38479592)
- [zinc chromate results in increased abundance of chromium hexavalent ion] which results in decreased expression of DDAH1 mRNA (PMID 38479592)
- [zinc chromate results in increased abundance of chromium hexavalent ion] which results in increased expression of DDIT4 mRNA (PMID 38479592)
- [zinc chromate results in increased abundance of chromium hexavalent ion] which results in decreased expression of DDX11 mRNA (PMID 38479592)
- [zinc chromate results in increased abundance of chromium hexavalent ion] which results in decreased expression of DDX39A mRNA (PMID 38479592)
- [zinc chromate results in increased abundance of chromium hexavalent ion] which results in increased expression of DDX3Y mRNA (PMID 38479592)
- [zinc chromate results in increased abundance of chromium hexavalent ion] which results in increased expression of DEDD2 mRNA (PMID 38479592)
- [zinc chromate results in increased abundance of chromium hexavalent ion] which results in decreased expression of DENND1A mRNA (PMID 38479592)
- [zinc chromate results in increased abundance of chromium hexavalent ion] which results in decreased expression of DEPDC1B mRNA (PMID 38479592)
- [zinc chromate results in increased abundance of chromium hexavalent ion] which results in increased expression of DEPDC7 mRNA (PMID 38479592)
- [zinc chromate results in increased abundance of chromium hexavalent ion] which results in decreased expression of DHCR24 mRNA (PMID 38479592)
- [zinc chromate results in increased abundance of chromium hexavalent ion] which results in decreased expression of DHRS11 mRNA (PMID 38479592)
- [zinc chromate results in increased abundance of chromium hexavalent ion] which results in increased expression of DHRS7 mRNA (PMID 38479592)
- [zinc chromate results in increased abundance of chromium hexavalent ion] which results in increased expression of DHX29 mRNA (PMID 38479592)
- [zinc chromate results in increased abundance of chromium hexavalent ion] which results in decreased expression of DHX34 mRNA (PMID 38479592)
- [zinc chromate results in increased abundance of chromium hexavalent ion] which results in decreased expression of DIAPH2 mRNA (PMID 38479592)
- [zinc chromate results in increased abundance of chromium hexavalent ion] which results in decreased expression of DIAPH3 mRNA (PMID 38479592)
- [zinc chromate results in increased abundance of chromium hexavalent ion] which results in decreased expression of DIS3L2 mRNA (PMID 38479592)
- [zinc chromate results in increased abundance of chromium hexavalent ion] which results in decreased expression of DLGAP5 mRNA (PMID 38479592)
- [zinc chromate results in increased abundance of chromium hexavalent ion] which results in decreased expression of DMAP1 mRNA (PMID 38479592)
- [zinc chromate results in increased abundance of chromium hexavalent ion] which results in increased expression of DMBT1 mRNA (PMID 38479592)
- [zinc chromate results in increased abundance of chromium hexavalent ion] which results in decreased expression of DMC1 mRNA (PMID 38479592)
- [zinc chromate results in increased abundance of chromium hexavalent ion] which results in increased expression of DMD mRNA (PMID 38479592)
- [zinc chromate results in increased abundance of chromium hexavalent ion] which results in increased expression of DNAJC25 mRNA (PMID 38479592)
- [zinc chromate results in increased abundance of chromium hexavalent ion] which results in increased expression of DNM1 mRNA (PMID 38479592)
- [zinc chromate results in increased abundance of chromium hexavalent ion] which results in decreased expression of DNPH1 mRNA (PMID 38479592)
- [zinc chromate results in increased abundance of chromium hexavalent ion] which results in decreased expression of DPM2 mRNA (PMID 38479592)
- [zinc chromate results in increased abundance of chromium hexavalent ion] which results in increased expression of DPP4 mRNA (PMID 38479592)
- [zinc chromate results in increased abundance of chromium hexavalent ion] which results in decreased expression of DSN1 mRNA (PMID 38479592)
- [zinc chromate results in increased abundance of chromium hexavalent ion] which results in decreased expression of DTL mRNA (PMID 38479592)
- [zinc chromate results in increased abundance of chromium hexavalent ion] which results in decreased expression of DTNBP1 mRNA (PMID 38479592)
- [zinc chromate results in increased abundance of chromium hexavalent ion] which results in decreased expression of DTYMK mRNA (PMID 38479592)
- [zinc chromate results in increased abundance of chromium hexavalent ion] which results in increased expression of DUSP10 mRNA (PMID 38479592)
- [zinc chromate results in increased abundance of chromium hexavalent ion] which results in increased expression of DUSP11 mRNA (PMID 38479592)
- [zinc chromate results in increased abundance of chromium hexavalent ion] which results in decreased expression of DUSP23 mRNA (PMID 38479592)
- [zinc chromate results in increased abundance of chromium hexavalent ion] which results in increased expression of DUSP4 mRNA (PMID 38479592)
- [zinc chromate results in increased abundance of chromium hexavalent ion] which results in increased expression of DUSP6 mRNA (PMID 38479592)
- [zinc chromate results in increased abundance of chromium hexavalent ion] which results in increased expression of DYRK3 mRNA (PMID 38479592)
- E2F1 affects the reaction [[zinc chromate results in increased abundance of chromium hexavalent ion] which affects the localization of RAD51 protein] (PMID 33677506)
- [zinc chromate results in increased abundance of chromium hexavalent ion] which results in decreased expression of E2F1 mRNA (PMID 33677506, 38479592)
- [zinc chromate results in increased abundance of chromium hexavalent ion] which results in decreased expression of E2F1 protein (PMID 33677506)
- [zinc chromate results in increased abundance of chromium hexavalent ion] which results in decreased expression of E2F2 mRNA (PMID 38479592)
- [zinc chromate results in increased abundance of chromium hexavalent ion] which results in decreased expression of E2F8 mRNA (PMID 38479592)
- [zinc chromate results in increased abundance of chromium hexavalent ion] which results in increased expression of EAF1 mRNA (PMID 38479592)
- [zinc chromate results in increased abundance of chromium hexavalent ion] which results in increased expression of EAPP mRNA (PMID 38479592)
- [zinc chromate results in increased abundance of chromium hexavalent ion] which results in decreased expression of ECI1 mRNA (PMID 38479592)
- [zinc chromate results in increased abundance of chromium hexavalent ion] which results in increased expression of EDA2R mRNA (PMID 38479592)
- [zinc chromate results in increased abundance of chromium hexavalent ion] which results in increased expression of EEF1A1 mRNA (PMID 38479592)
- [zinc chromate results in increased abundance of chromium hexavalent ion] which results in decreased expression of EFNB3 mRNA (PMID 38479592)
- [zinc chromate results in increased abundance of chromium hexavalent ion] which results in decreased expression of EGR1 mRNA (PMID 38479592)
- [zinc chromate results in increased abundance of chromium hexavalent ion] which results in increased expression of EHF mRNA (PMID 38479592)
- [zinc chromate results in increased abundance of chromium hexavalent ion] which results in increased expression of EIF4A2 mRNA (PMID 38479592)
- [zinc chromate results in increased abundance of chromium hexavalent ion] which results in decreased expression of EIPR1 mRNA (PMID 38479592)
- [zinc chromate results in increased abundance of chromium hexavalent ion] which results in decreased expression of ELN mRNA (PMID 38479592)
- [zinc chromate results in increased abundance of chromium hexavalent ion] which results in decreased expression of ELP6 mRNA (PMID 38479592)
- [zinc chromate results in increased abundance of chromium hexavalent ion] which results in increased expression of EMC3 mRNA (PMID 38479592)
- [zinc chromate results in increased abundance of chromium hexavalent ion] which results in increased expression of EMC7 mRNA (PMID 38479592)
- [zinc chromate results in increased abundance of chromium hexavalent ion] which results in decreased expression of EML3 mRNA (PMID 38479592)
- [zinc chromate results in increased abundance of chromium hexavalent ion] which affects the expression of EPB41L3 mRNA (PMID 38479592)
- [zinc chromate results in increased abundance of chromium hexavalent ion] which results in increased expression of EPHX4 mRNA (PMID 38479592)
- [zinc chromate results in increased abundance of chromium hexavalent ion] which results in decreased expression of EPOP mRNA (PMID 38479592)
- [zinc chromate results in increased abundance of chromium hexavalent ion] which results in decreased expression of ERCC2 mRNA (PMID 38479592)
- [zinc chromate results in increased abundance of chromium hexavalent ion] which results in increased expression of EREG mRNA (PMID 38479592)
- [zinc chromate results in increased abundance of chromium hexavalent ion] which results in increased expression of ERO1A mRNA (PMID 38479592)
- [zinc chromate results in increased abundance of chromium hexavalent ion] which results in increased expression of ESCO1 mRNA (PMID 38479592)
- [zinc chromate results in increased abundance of chromium hexavalent ion] which results in increased expression of ESM1 mRNA (PMID 38479592)
- [zinc chromate results in increased abundance of chromium hexavalent ion] which results in decreased expression of ESPL1 mRNA (PMID 38479592)
- [zinc chromate results in increased abundance of chromium hexavalent ion] which results in increased expression of ETV3 mRNA (PMID 38479592)
- [zinc chromate results in increased abundance of chromium hexavalent ion] which results in decreased expression of EXO1 mRNA (PMID 38479592)
- [zinc chromate results in increased abundance of chromium hexavalent ion] which results in decreased expression of EXOSC4 mRNA (PMID 38479592)
- [zinc chromate results in increased abundance of chromium hexavalent ion] which results in decreased expression of EXOSC6 mRNA (PMID 38479592)
- [zinc chromate results in increased abundance of chromium hexavalent ion] which results in decreased expression of EYA2 mRNA (PMID 38479592)
- [zinc chromate results in increased abundance of chromium hexavalent ion] which results in decreased expression of EZH2 mRNA (PMID 38479592)
- [zinc chromate results in increased abundance of chromium hexavalent ion] which results in decreased expression of EZR mRNA (PMID 38479592)
- [zinc chromate results in increased abundance of chromium hexavalent ion] which results in increased expression of F11-AS1 mRNA (PMID 38479592)
- [zinc chromate results in increased abundance of chromium hexavalent ion] which results in decreased expression of F2RL3 mRNA (PMID 38479592)
- [zinc chromate results in increased abundance of chromium hexavalent ion] which results in decreased expression of FAAP100 mRNA (PMID 38479592)
- [zinc chromate results in increased abundance of chromium hexavalent ion] which results in decreased expression of FABP5 mRNA (PMID 38479592)
- [zinc chromate results in increased abundance of chromium hexavalent ion] which results in decreased expression of FAF1 mRNA (PMID 38479592)
- [zinc chromate results in increased abundance of chromium hexavalent ion] which results in decreased expression of FAM110A mRNA (PMID 38479592)
- [zinc chromate results in increased abundance of chromium hexavalent ion] which results in decreased expression of FAM111B mRNA (PMID 38479592)
- [zinc chromate results in increased abundance of chromium hexavalent ion] which results in decreased expression of FAM156A mRNA (PMID 38479592)
- [zinc chromate results in increased abundance of chromium hexavalent ion] which results in decreased expression of FAM162B mRNA (PMID 38479592)
- [zinc chromate results in increased abundance of chromium hexavalent ion] which results in increased expression of FAM43A mRNA (PMID 38479592)
- [zinc chromate results in increased abundance of chromium hexavalent ion] which results in decreased expression of FAM53A mRNA (PMID 38479592)
- [zinc chromate results in increased abundance of chromium hexavalent ion] which results in decreased expression of FAM83D mRNA (PMID 38479592)
- [zinc chromate results in increased abundance of chromium hexavalent ion] which results in increased expression of FAM8A1 mRNA (PMID 38479592)
- [zinc chromate results in increased abundance of chromium hexavalent ion] which results in decreased expression of FANCA mRNA (PMID 38479592)
- [zinc chromate results in increased abundance of chromium hexavalent ion] which results in decreased expression of FANCE mRNA (PMID 38479592)
- [zinc chromate results in increased abundance of chromium hexavalent ion] which results in decreased expression of FANCG mRNA (PMID 38479592)
- [zinc chromate results in increased abundance of chromium hexavalent ion] which results in increased expression of FAT4 mRNA (PMID 38479592)
- [zinc chromate results in increased abundance of chromium hexavalent ion] which results in decreased expression of FBL mRNA (PMID 38479592)
- [zinc chromate results in increased abundance of chromium hexavalent ion] which results in decreased expression of FBN2 mRNA (PMID 38479592)
- [zinc chromate results in increased abundance of chromium hexavalent ion] which results in decreased expression of FBXL9P mRNA (PMID 38479592)
- [zinc chromate results in increased abundance of chromium hexavalent ion] which results in decreased expression of FBXO27 mRNA (PMID 38479592)
- [zinc chromate results in increased abundance of chromium hexavalent ion] which results in increased expression of FBXO32 mRNA (PMID 38479592)
- [zinc chromate results in increased abundance of chromium hexavalent ion] which results in increased expression of FDXR mRNA (PMID 38479592)
- [zinc chromate results in increased abundance of chromium hexavalent ion] which results in increased expression of FEM1C mRNA (PMID 38479592)
- [zinc chromate results in increased abundance of chromium hexavalent ion] which results in increased expression of FER1L4 mRNA (PMID 38479592)
- [zinc chromate results in increased abundance of chromium hexavalent ion] which results in decreased expression of FGFRL1 mRNA (PMID 38479592)
- [zinc chromate results in increased abundance of chromium hexavalent ion] which results in decreased expression of FKBP5 mRNA (PMID 38479592)
- [zinc chromate results in increased abundance of chromium hexavalent ion] which results in increased expression of FNDC3A mRNA (PMID 38479592)
- [zinc chromate results in increased abundance of chromium hexavalent ion] which results in decreased expression of FOXC2 mRNA (PMID 38479592)
- [zinc chromate results in increased abundance of chromium hexavalent ion] which results in decreased expression of FOXE1 mRNA (PMID 38479592)
- [zinc chromate results in increased abundance of chromium hexavalent ion] which results in decreased expression of FOXM1 mRNA (PMID 38479592)
- [zinc chromate results in increased abundance of chromium hexavalent ion] which results in decreased expression of FOXRED2 mRNA (PMID 38479592)
- [zinc chromate results in increased abundance of chromium hexavalent ion] which results in increased expression of FRG1 mRNA (PMID 38479592)
- [zinc chromate results in increased abundance of chromium hexavalent ion] which results in increased expression of FTH1 mRNA (PMID 38479592)
- [zinc chromate results in increased abundance of chromium hexavalent ion] which results in increased expression of FTL mRNA (PMID 38479592)
- [zinc chromate results in increased abundance of chromium hexavalent ion] which results in increased expression of FUCA1 mRNA (PMID 38479592)
- [zinc chromate results in increased abundance of chromium hexavalent ion] which results in decreased expression of FZD2 mRNA (PMID 38479592)
- [zinc chromate results in increased abundance of chromium hexavalent ion] which results in increased expression of GADD45A mRNA (PMID 38479592)
- [zinc chromate results in increased abundance of chromium hexavalent ion] which results in decreased expression of GALE mRNA (PMID 38479592)
- [zinc chromate results in increased abundance of chromium hexavalent ion] which results in decreased expression of GALK1 mRNA (PMID 38479592)
- [zinc chromate results in increased abundance of chromium hexavalent ion] which results in decreased expression of GALNT18 mRNA (PMID 38479592)
- [zinc chromate results in increased abundance of chromium hexavalent ion] which results in increased expression of GAS5 mRNA (PMID 38479592)
- [zinc chromate results in increased abundance of chromium hexavalent ion] which results in decreased expression of GAS6 mRNA (PMID 38479592)
- [zinc chromate results in increased abundance of chromium hexavalent ion] which results in increased expression of GDF15 mRNA (PMID 38479592)
- [zinc chromate results in increased abundance of chromium hexavalent ion] which results in increased expression of GDNF mRNA (PMID 38479592)
- [zinc chromate results in increased abundance of chromium hexavalent ion] which results in increased expression of GDPD3 mRNA (PMID 38479592)
- [zinc chromate results in increased abundance of chromium hexavalent ion] which results in increased expression of GHITM mRNA (PMID 38479592)
- [zinc chromate results in increased abundance of chromium hexavalent ion] which results in decreased expression of GINS1 mRNA (PMID 38479592)
- [zinc chromate results in increased abundance of chromium hexavalent ion] which results in decreased expression of GJC1 mRNA (PMID 38479592)
- [zinc chromate results in increased abundance of chromium hexavalent ion] which results in increased expression of GLYATL1 mRNA (PMID 38479592)
- [zinc chromate results in increased abundance of chromium hexavalent ion] which results in decreased expression of GMDS mRNA (PMID 38479592)
- [zinc chromate results in increased abundance of chromium hexavalent ion] which results in decreased expression of GMNN mRNA (PMID 38479592)
- [zinc chromate results in increased abundance of chromium hexavalent ion] which results in decreased expression of GNAO1 mRNA (PMID 38479592)
- [zinc chromate results in increased abundance of chromium hexavalent ion] which results in increased expression of GNG11 mRNA (PMID 38479592)
- [zinc chromate results in increased abundance of chromium hexavalent ion] which results in decreased expression of GNL1 mRNA (PMID 38479592)
- [zinc chromate results in increased abundance of chromium hexavalent ion] which results in increased expression of GOLGA7 mRNA (PMID 38479592)
- [zinc chromate results in increased abundance of chromium hexavalent ion] which results in increased expression of GOLGB1 mRNA (PMID 38479592)
- [zinc chromate results in increased abundance of chromium hexavalent ion] which results in increased expression of GPNMB mRNA (PMID 38479592)
- [zinc chromate results in increased abundance of chromium hexavalent ion] which results in decreased expression of GPRIN1 mRNA (PMID 38479592)
- [zinc chromate results in increased abundance of chromium hexavalent ion] which results in decreased expression of GPSM1 mRNA (PMID 38479592)
- [zinc chromate results in increased abundance of chromium hexavalent ion] which results in increased expression of GRIN2A mRNA (PMID 38479592)
- [zinc chromate results in increased abundance of chromium hexavalent ion] which results in increased expression of GTF2B mRNA (PMID 38479592)
- [zinc chromate results in increased abundance of chromium hexavalent ion] which results in decreased expression of GTPBP6 mRNA (PMID 38479592)
- [zinc chromate results in increased abundance of chromium hexavalent ion] which results in decreased expression of GTSE1 mRNA (PMID 38479592)
- [zinc chromate results in increased abundance of chromium hexavalent ion] which results in decreased expression of GYG2 mRNA (PMID 38479592)
- [zinc chromate results in increased abundance of chromium hexavalent ion] which results in decreased expression of H1-10 mRNA (PMID 38479592)
- [zinc chromate results in increased abundance of chromium hexavalent ion] which results in increased expression of H2AC6 mRNA (PMID 38479592)
